Reaction: Unknown + NADP(+) = chloral hydrate + NADPH
Not balanced or not checked.
Compounds:
- Unknown (MNXM1104963; sabiorkM:7)
- NADP(+) (MNXM5; chebi:58349), C21H25N7O17P3, charge -3, SMILES NC(=O)C1=CC=C[N+]([C@@H]2O[C@H](COP(=O)([O-])OP(=O)([O-])OC[C@H]3O[C@@H](N4C=NC5=C4N=CN=C5N)[C@H](OP(=O)([O-])[O-])[C@@H]3O)[C@@H](O)[C@H]2O)=C1
- chloral hydrate (MNXM5666; chebi:28142), C2H3Cl3O2, charge 0, SMILES OC(O)C(Cl)(Cl)Cl
- NADPH (MNXM738702; chebi:57783), C21H26N7O17P3, charge -4, SMILES NC(=O)C1=CN([C@@H]2O[C@H](COP(=O)([O-])OP(=O)([O-])OC[C@H]3O[C@@H](N4C=NC5=C4N=CN=C5N)[C@H](OP(=O)([O-])[O-])[C@@H]3O)[C@@H](O)[C@H]2O)C=CC1

The same reaction in each source database:
- SABIO-RK: H+ + NADPH + Chloral hydrate = Unknown + NADP+

Names: trans-1,2-dihydrobenzene-1,2-diol dehydrogenase
EC numbers: 1.3.1.20 (trans-1,2-dihydrobenzene-1,2-diol dehydrogenase)
Source identifiers: SABIO-RK 12092
MetaNetX MNXR131071
